Organism: Homo sapiens

Regulation collected from pathway and interaction resources:
1. SRC (Proto-oncogene tyrosine-protein kinase Src) activates [this gene product] [SIGNOR; PMID 21525037]
2. Signalling regulators without a cited paper, each activates [this gene product]: GNA12, GNA13, GNAQ, GNB1, GNGT1, LPAR3, PPP1R14A [Wang]
3. E2F4 (Transcription factor E2F4) regulates transcription of [this gene product] [HTRIdb; PMID 17531812]
4. Binding partners, no direction known: COG6 [HuRI, IntAct; PMID 27107012, 32296183]; EFHC2 [HuRI, IntAct; PMID 25416956, 32296183]; GRB2 [ELM, HINT, IntAct, Lit-BM-17; PMID 24189400, 32203420, 33961781, 21988832]; HSPBAP1 [HuRI, IntAct; PMID 25416956, 32296183]; TRIM27 [HuRI, IntAct; PMID 25416956, 32296183]; TRIM54 [HuRI, IntAct; PMID 25416956, 32296183]

Intercellular roles and location: intracellular
NetPath pathways: Epidermal growth factor receptor (EGFR)

Target: ARHGEF5
Identifier: Q12774
Protein name: Rho guanine nucleotide exchange factor 5